Organism: Homo sapiens
Source: CellChatDB complex, pathway

Members (14):
- CLSTN1, CLSTN2, CLSTN3, DAG1, LRRTM1, LRRTM2, LRRTM3, LRRTM4, NLGN1, NLGN2, NLGN3, NRXN1, NRXN2, NRXN3

Category: NRXN